A KEGG ortholog group

## Pathways
* Oxidative phosphorylation (map00190)
* Metabolic pathways (map01100)

## Modules
* Cytochrome bc1 complex respiratory unit (M00151)

## Functional classification
* Enzymes > 7. Translocases > 7.1  Catalysing the translocation of protons > 7.1.1  Linked to oxidoreductase reactions > 7.1.1.8  quinol---cytochrome-c reductase

Name of this ortholog: quinol---cytochrome c reductase iron-sulfur subunit
KEGG ortholog K03890
Symbol: qcrA
EC: 7.1.1.8

## Genes in model organisms
* Mycobacterium tuberculosis H37Rv: qcrA

## Cross-references
* COG: COG0723

## References
* Niebisch A and Bott M. Molecular analysis of the cytochrome bc1-aa3 branch of the Corynebacterium glutamicum respiratory chain containing an unusual diheme cytochrome c1. Arch Microbiol 175:282-94 (2001) doi:10.1007/s002030100262
